Organism: Cyclobacterium marinum (strain ATCC 25205 / DSM 745 / LMG 13164 / NCIMB 1802) (Flectobacillus marinus)

Member: Epoxyqueuosine reductase, gene queG (Cycma_2103), UniProt G0J2F8, EC 1.17.99.6
  epoxyqueuosine(34) in tRNA + AH2 = queuosine(34) in tRNA + A + H2O [RHEA:32159]
  Cofactors: cob(II)alamin, [4Fe-4S] cluster
  Location: Cytoplasm
  Evidence for the pathway: by sequence model

Pathway: tRNA-queuosine biosynthesis (trna modification) in Cyclobacterium marinum (strain ATCC 25205 / DSM 745 / LMG 13164 / NCIMB 1802) (Flectobacillus marinus).
